Target: GNPDA2
Organism: Homo sapiens
Identifier: Q8TDQ7
Protein name: Glucosamine-6-phosphate deaminase 2

Regulation collected from pathway and interaction resources:
- FOXP3 (Forkhead box protein P3) regulates transcription of GNPDA2 [HTRIdb; PMID 20554955]
- hsa-miR-1-3p targets the mRNA of GNPDA2 [miRecords; PMID 15685193]
- Binding partners, no direction known: AMDHD2 [HINT, HuRI, IntAct; PMID 33961781, 25416956, 29892012]; TRIM27 [HuRI, IntAct; PMID 25416956, 29892012]

Intercellular roles and location: intracellular